Canonical pathway and activation mechanism of inflammasomes and outcomes in cancer
Inflammation and Inflammasomes: Pros and Cons in Tumorigenesis. Liliana R. Balahura, et al. J Immunol Res. 2020;2020:2549763. PMC7520695, Figure 2

The canonical pathway and activation mechanism of inflammasomes and outcomes in cancer. PAMP and DAMP signals are recognized by PRRs/TLRs, which then lead to activation of caspases. Active caspase-1 will promote the IL-β and IL-18 release or pyroptosis initiation, through GSDMD cleavage and pore formation (image created in https://BioRender.com).

Candidate Homo sapiens genes, from OCR of the figure and alias matching: MYD88, NLRP3, GSDMD
